13'-apo-beta-carotenone (cpd23844) in ModelSEED biochemistry

formula C18H26O, charge 0, mass 258.0; SMILES CC(=O)/C=C/C=C(C)/C=C/C1=C(C)CCCC1(C)C; InChIKey UBTNVRPIHJRBCI-LUXGDSJYSA-N

Synonyms: 13-Apo-beta-carotenone; 13-apo-beta-caroten-12-one; 13-apo-beta-carotenone; beta-Apo-13-carotenone

KEGG C20696; MetaCyc CPD-13369; ChEBI 53175

Formed in:
- O2 + beta-apo-10'-carotenal => 13'-apo-beta-carotenone + (2E,4E,6E)-4-methylocta-2,4,6-trienedial (rxn22862, EC 1.13.11.70)
- O2 + all-trans-8'-Apo-beta-carotenal => 13'-apo-beta-carotenone + 14,8'-diapocarotene-14,8'-dial (rxn40628, EC 1.13.11.82)